Mir17hg (MGI:MGI:1923207)
GO-CAM causal activity model. Organism: Mus musculus.

Annotated activities:
- Mir17hg acts causally upstream of or within response to wounding [PMID 24917243]
- Mir17hg has no recorded molecular function [GO_REF:0000015]
Other statements:
- Mir17hg has no recorded location [GO_REF:0000015]